RXRA, retinoid X receptor, alpha (Homo sapiens)
===============================================

Lipid-related gene in the LIPID MAPS Proteome Database (LMP001137). Gene ID 6256. UniProt Q6P3U7.

Synonyms: NR2B1
Map Location: 9q34.3
Summary: Retinoid X receptors (RXRs) and retinoic acid receptors (RARs) are nuclear receptors that mediate the biological effects of retinoids by their involvement in retinoic acid-mediated gene activation. These receptors function as transcription factors by binding as homodimers or heterodimers to specific sequences in the promoters of target genes. The protein encoded by this gene is a member of the steroid and thyroid hormone receptor superfamily of transcriptional regulators. Alternative splicing of this gene results in multiple transcript variants. [provided by RefSeq, May 2014]
Function: Receptor for retinoic acid. Retinoic acid receptors bind as heterodimers to their target response elements in response to their ligands, all-trans or 9-cis retinoic acid, and regulate gene expression in various biological processes. The RAR/RXR heterodimers bind to the retinoic acid response elements (RARE) composed of tandem 5'-AGGTCA-3' sites known as DR1-DR5. The high affinity ligand for RXRs is 9-cis retinoic acid. RXRA serves as a common heterodimeric partner for a number of nuclear receptors. The RXR/RAR heterodimers bind to the retinoic acid response elements (RARE) composed of tandem 5'-AGGTCA-3' sites known as DR1-DR5. In the absence of ligand, the RXR-RAR heterodimers associate with a multiprotein complex containing transcription corepressors that induce histone acetylation, chromatin condensation and transcriptional suppression. On ligand binding, the corepressors dissociate from the receptors and associate with the coactivators leading to transcriptional activation. The RXRA/PPARA heterodimer is required for PPARA transcriptional activity on fatty acid oxidation genes such as ACOX1 and the P450 system genes. {ECO
Ptm: Phosphorylated on serine and threonine residues mainly in the N-terminal modulating domain. Constiutively phosphorylated on Ser- 21 in the presence or absence of ligand. Under stress conditions, hyperphosphorylated by activated JNK on Ser-56, Ser-70, Thr-82 and Ser-260 (By similarity). Phosphorylated on Ser-27, in vitro, by PKA. This phosphorylation is required for repression of cAMP- mediated transcriptional activity of RARA. {ECO
Ptm: Sumoylation negatively regulates transcriptional activity. Desumoylated specifically by SENP6.
Similarity: Belongs to the nuclear hormone receptor family. NR2 subfamily.
Similarity: Contains 1 nuclear receptor DNA-binding domain.
Subcellular Location: Nucleus {ECO
Subunit: Homodimer. Heterodimer with RARA; required for ligand- dependent retinoic acid receptor transcriptional activity. Heterodimer with PPARA (via the leucine-like zipper in the LBD); the interaction is required for PPARA transcriptional activity. Also heterodimerizes with PPARG. Interacts with NCOA3 and NCOA6 coactivators. Interacts with FAM120B (By similarity). Interacts with PELP1, SENP6, SFPQ, DNTTIP2 and RNF8. Interacts (via the DNA binding domain) with HCV core protein; the interaction enhances the transcriptional activities of the RXRA/RARA and the RXRA/PPARA heterodimers. Interacts with PRMT2. Interacts with ASXL1 (By similarity). Interacts with BHLHE40/DEC1, BHLHE41/DEC2, NCOR1 and NCOR2. Interacts in a ligand-dependent fashion with MED1 and NCOA1. {ECO
Tissue Specificity: Highly expressed in liver, also found in lung, kidney and heart.
KEGG pathways: Non-alcoholic fatty liver disease (NAFLD); PI3K-Akt signaling pathway; Thyroid hormone signaling pathway
GO function: 9-cis retinoic acid receptor activity (TAS); chromatin DNA binding (IEA); DNA binding (IDA); enzyme binding (IPI); ligand-activated sequence-specific DNA binding RNA polymerase II transcription factor activity (IDA); protein heterodimerization activity (IDA); retinoic acid receptor activity (TAS); retinoic acid-responsive element binding (IDA); RNA polymerase II regulatory region sequence-specific DNA binding (IDA); sequence-specific DNA binding transcription factor activity (IDA); steroid hormone receptor activity (IEA); transcription coactivator activity (TAS); vitamin D receptor binding (IPI); zinc ion binding (IEA)
GO process: camera-type eye development (IEA); cardiac muscle cell proliferation (IEA); cellular lipid metabolic process (TAS); cholesterol metabolic process (TAS); embryo implantation (IEA); gene expression (TAS); in utero embryonic development (IEA); maternal placenta development (IEA); modulation by virus of host morphology or physiology (IDA); negative regulation of transcription from RNA polymerase II promoter (IDA); peroxisome proliferator activated receptor signaling pathway (IDA); positive regulation of transcription from RNA polymerase II promoter (IDA); protein homotetramerization (IDA); regulation of branching involved in prostate gland morphogenesis (IEA); response to retinoic acid (IMP); retinoic acid receptor signaling pathway (IMP); secretory columnal luminar epithelial cell differentiation involved in prostate glandular acinus development (IEA); small molecule metabolic process (TAS); transcription initiation from RNA polymerase II promoter (TAS); ventricular cardiac muscle cell differentiation (IEA); ventricular cardiac muscle tissue morphogenesis (IEA); vitamin metabolic process (TAS)
GO component: nuclear chromatin (IDA); nucleoplasm (TAS); nucleus (IDA)
Domains: Nuclear hormone receptor, ligand-binding; Nuclear hormone receptor, ligand-binding, core; Nuclear/hormone receptor activator site AF-1; Retinoid X receptor/HNF4; Steroid hormone receptor; Zinc finger, NHR/GATA-type; Zinc finger, nuclear hormone receptor-type